EC 3.2.1.1: alpha-amylase (BRENDA) (part 41 of 48)

Thermal stability (continued):
- 50 °C (at pH 6.0-7.5 stable for at least 20 h without substrate and Ca2+, incubation at pH 8.0 under the same conditions results in 40% decrease in activity); Thermomyces lanuginosus [Jensen 1992]
- 50 °C (half-life 1.8 min); Euplotes focardii [Yang 2013]
- 50 °C (half-life 4.2 min); Moneuplotes crassus [Yang 2013]
- 50 °C (half-life after 2 h incubation); Xanthomonas campestris [Konsoula 2008]
- 50 °C (half-life is less than 3 min); Bacillus sp. KR-8104 [Alikhajeh 2007]
- 50 °C (half-life of free enzyme is 23 h, of immobilized enzyme 28 h); Laceyella sacchari [Shukla 2016]
- 50 °C (half-life: 7 min); Bacillus subtilis [Nagarajan 2006]
- 50 °C (in absence of substrate stable for 1 h, in presence of substrate fully stable); Mycothermus thermophilus [Aquino 2003b]
- 50 °C (in the presence of 1% (w/v) potato starch the thermostability is enhanced above 50°C); Sclerotinia sclerotiorum [Ben Abdelmalek-Khedher 2008]
- 50 °C (loss of 20%activity after 60 min); Bacillus mojavensis [Hmidet 2010]
- 50 °C (moderate thermostability, half-life of 94 min at 50°C, rapid deactivation with a half-life of 7 min at 70°C, analyzed at pH 6 and temperatures between 30°C to 70°C, residual activity measured in intervals of 10 min); Bacillus subtilis [Cho 2007]
- 50 °C (no loss of activity after 1 h); Mycothermus thermophilus [Aquino 2003a]
- 50 °C (no loss of activity after 15 min); Bacillus sp. (in: Bacteria) [Burhan 2003]
- 50 °C (pH 5.0, 30 min, about 20% loss of activity); Hyphopichia burtonii [Takeuchi 2006]
- 50 °C (pH 7.0, 10 min, stable); Niallia circulans [Takasaki 1983]
- 50 °C (pH 7.0, half-life: 10.1 h); Haloferax mediterranei [Perez-Pomares 2003]
- 50 °C (pH 7.4, half-life: 6.16 min); Apis mellifera [Babacan 2007]
- 50 °C (pH 8.0, 10 min, stable below); Niallia circulans [Takasaki 1982]
- 50 °C (pH 8.5, 20 mM Tris-HCl buffer, in absence of CaCl2, 68% loss of activity, stable in presence of 0.2 mM CaCl2); Bacillus sp. (in: Bacteria) [Igarashi 1998]
- 50 °C (partially purified enzyme, rapid loss of activity, Ca2+ protects); Aspergillus oryzae [Patel 2005]
- 50 °C (purified enzyme, 1 h, completely stable up to); Trichoderma pseudokoningii [Abdulaal 2018]
- 50 °C (purified enzyme, 10 mM Ca2+, 8 h 61.9% activity remaining. Without Ca2+, the enzyme loses 50% and 100% activity within 40 min and 120 min, respectively); Aspergillus oryzae [Bhanja Dey 2015]
- 50 °C (purified enzyme, 70% activity remaining after 42 h); Bacillus amyloliquefaciens [Du 2018]
- 50 °C (purified enzyme, half-life is 300 min); Laceyella sacchari [Shukla 2015]
- 50 °C (purified enzyme, pH 5.0, 87% activity remaining after 60 min); Aspergillus flavus [Karim 2018]
- 50 °C (purified enzyme, stable up to); Vibrio sp. [Homaei 2016]
- 50 °C (purified recombinant His-tagged enzyme, 60% activity remaining); Paenibacillus sp. SSG-1 [Xu 2018]
- 50 °C (purified recombinant His-tagged enzyme, inactivation after 10 min incubation); Pseudoalteromonas sp. 2-3 [Sanchez 2019]
- 50 °C (stable for 10 min in absence of Ca2+); Saccharomycopsis fibuligera [Gogoi 1987]
- 50 °C (stable for more than 7 h); Thermomyces lanuginosus [Mishra 1996]
- 50 °C (stable up to); Limosilactobacillus fermentum [Sen 1986]
- 50 °C (up to more than 60% relative activity, incubated for 30 min); Haliotis discus discus [Nikapitiya 2009]
- 50-55 °C (purified enzyme, 2 M NaCl, pH 8.5, 84% residual activity after 1 h, highly stable also in presence of 3 M NaCl. The enzyme retains 65% activity after 24 h at 50°C, and its half-life is 5 h and 25 min at 55°C, and 12 min at 60°C); Haloterrigena turkmenica [Santorelli 2016]
- 50-70 °C (activity of purified recombinant HaAmy1 when carried out under standard assay conditions is retained at 50°C incubation while decreased by 70% when incubated at 70°C); Helicoverpa armigera [Bhide 2015]
- 50-70 °C (activity of purified recombinant HaAmy2 when carried out under standard assay conditions is reduced by 15% at 50°C incubation while decreased by 70% when incubated at 70°C); Helicoverpa armigera [Bhide 2015]
- 53 °C (t1/2 inact of the native enzyme TAAUM is 6 min, of the modified enzyme TAAMOD 140 min); Aspergillus oryzae [Siddiqui 2010]
- 55 °C (1 h, stable); Lichtheimia ramosa [De Oliveira 2016]
- 55 °C (10 min, isozymes RBSA-1 and BSA-2, stable up to); Bacillus subtilis [Mitsuiki 2005]
- 55 °C (20 min, 67% loss of activity, 20% loss of activity in presence of 2 mM CaCl2 or 0.5 mg bovine serum albumin); Lysobacter brunescens [von Tigerstrom 1987]
- 55 °C (20% of maximal activity after 30 min pre-incubation in the absence of a substrate, but the enzyme is stable during short time assay for 30 min); Sclerotinia sclerotiorum [Ben Abdelmalek-Khedher 2008]
- 55 °C (30 min, 82% loss of activity); Nocardiopsis sp. [Zhang 2008]
- 55 °C (30 min, about 80% loss of the activity of isoenzymes A and B, complete inactivation after 90 min); Homo sapiens [Keller 1971]
- 55 °C (30 min, unstable above); Alkalimonas amylolytica [Wang 2006]
- 55 °C (5 min, complete loss of activity); uncultured organism [Vester 2015]
- 55 °C (50% loss of activity after 25 min); Mycothermus thermophilus [Aquino 2003a]
- 55 °C (almost complete loss of activity after 1 h); Lacticaseibacillus manihotivorans [Aguilar 2000]
- 55 °C (approx. 50% loss of activity after 15 min, approx. 75% loss of activity after 120 min); Lactobacillus amylovorus [Rodriguez Sanoja 2000]
- 55 °C (melting temperature); Oryzias latipes [Mizutani 2012]
- 55 °C (pH 5.0, 30 min, about 60% loss of activity); Hyphopichia burtonii [Takeuchi 2006]
- 55 °C (purified recombinant enzyme, 1 h, 90% activity remaining); Saitozyma flava [Galdino 2011]
- 55 °C (stable up to); Haloarcula japonica [Onodera 2013]
- 55 °C (t1/2 inact of the native enzyme TAAUM is 4 min, of the modified enzyme TAAMOD 30 min); Aspergillus oryzae [Siddiqui 2010]
- 55-60 °C (increasing the temperature above 55°C leads to irreversible thermal inactivation of the enzyme, there is complete loss of alpha-amylase activity after 30 min of incubation at 60°C); Bacillus sp. (in: Bacteria) [Yadav 2009]
- 55-75 °C (purified recombinant His-tagged enzyme, T50 value of AGXA with calcium ions is 73.8°C, T50 value of AGXA without calcium ions is 63.5°C); Anoxybacillus sp. GXS-BL [Liao 2019]
- 56 °C (midpoint of thermal inactivation, soluble enzyme); Aspergillus sclerotiorum [Yagar 2008]
- 57.7 °C (melting temperature); Drosophila melanogaster [Cipolla 2012]
- 58.3 °C (mutant N197C, half inactivation); Bacillus subtilis [Wang 2012]
- 60 °C; Bacillus subtilis, Bacillus sp. (in: Bacteria), Thermoascus aurantiacus, Thermomyces lanuginosus [Kindle 1983]
- 60 °C (1 h, 25% loss of activity); Halorubrum xinjiangense [Moshfegh 2013]
- 60 °C (1 h, complete inactivation in absence of substrate, less than 10% inactivation in presence of soluble starch. In presence of Ca2+ and Sr2+, Amy-FC1 retains full activity after 1 h and more than 80% activity after 5 h); Fusicoccum sp. [Champreda 2007]
- 60 °C (10 min, 40% loss of activity); Kocuria varians [Adeleye 1990]
- 60 °C (10 min, 96% loss of activity in absence of Ca2+, 10% loss of activity in presence of 0.01 M CaCl2); Aspergillus flavus [Ali 1989]
- 60 °C (10 min, isozyme RBLA, stable up to); Bacillus subtilis [Mitsuiki 2005]
- 60 °C (10% loss of activity in presence of 0.00125 M Ca2+, 86% loss of activity without Ca2+); Saccharomycopsis fibuligera [Gogoi 1987]
- 60 °C (15 min, retains about 90% of its original activity); Aspergillus niger [Minoda 1968]
- 60 °C (18% loss of activity after 10 min, 64% loss of activity after 60 min); Aspergillus niger [Kindle 1983]
- 60 °C (20 min, recombinant enzyme, complete loss of activity, Ca2+, 0.5 mM, and Na+, 12.5 mM, completely protect from thermoinactivation); Bacillus sp. (in: Bacteria) [Ikawa 1998]
- 60 °C (3 h, in absence of substrate, 9% loss of activity); Bacillus licheniformis [Krishnan 1983]
- 60 °C (3% loss of activity after 15 min); Bacillus sp. (in: Bacteria) [Burhan 2003]
- 60 °C (30 min, complete inactivation); Bacteria [Sugita 1997]
- 60 °C (30 min, complete loss of activity); Pseudomonas sp. [Kato 1975]
- 60 °C (30 min, loss of 78% activity of purified alpha-amylase I); Heterorhabditis bacteriophora [Mohamed 2004]
- 60 °C (30 min, whole cells, the amylase activity is completely stable); Bacillus cereus, Brevibacillus sp. [Awasthi 2018]
- 60 °C (40% loss of activity after 1 h); Saitozyma flava [Wanderley 2004]
- 60 °C (5 min, stable); Bacillus licheniformis [Kindle 1983]
- 60 °C (5 min, unstable above); Bacillus subtilis [Hayashida 1988]
- 60 °C (50% loss of activity after 10 min); Lacticaseibacillus manihotivorans [Aguilar 2000]
- 60 °C (50% loss of activity after 12 min, no loss of activity after 1 h in the presence of 1% starch); Mycothermus thermophilus [Aquino 2003a]
- 60 °C (60 min, 50% loss of activity); Thermomonospora vulgaris [Kindle 1983]
- 60 °C (60 min, soluble enzyme loses 73% of its activity, enzyme immobilized on aminoalkylsilane-alumina loses 29% of its activity, enzyme immobilized on DEAE-cellulose loses 23% of its activity, enzyme immobilized on chitin loses 2% of its activity, enzyme immobilized on polyacrylamide loses 12% of its activity); Bacillus subtilis [Abdel-Naby 1998]
- 60 °C (AmyQ remains stable at 60°C for 30 min); Bacillus amyloliquefaciens [Liu 2010b]
- 60 °C (approx. 50% loss of activity after 30 min in the presence of 2% starch, approx. 85% loss of activity after 30 min in the absence of starch); Sus scrofa [D'Amico 2003]
- 60 °C (approx. 65% loss of activity in the presence of 5 mM CaCl2); Tulipa gesneriana [Ranwala 2000]
- 60 °C (fully active after preincubation at 60°C in the presence of soluble starch. In the absence of starch AmyB is inactivated rapidly after 15 min of preincubation); Halothermothrix orenii [Tan 2008]
- 60 °C (half-life 12 min in absence of substrate); Mycothermus thermophilus [Aquino 2003b]
- 60 °C (half-life of free enzyme is 27 h, of immobilized enzyme 31 h); Laceyella sacchari [Shukla 2016]
- 60 °C (half-life: 140 min); Thermomyces lanuginosus [Jensen 1992]
- 60 °C (half-life: 164.2 min for enzyme immobilized in calcium alginate gel beads, 26.2 min for soluble enzyme); Aspergillus sclerotiorum [Yagar 2008]
- 60 °C (half-life: 5 days); Alicyclobacillus acidocaldarius [Kindle 1983]
- 60 °C (in the absence of CaCl2, the enzyme is stable up to 25 min retaining 65% of the activity. In the presence of 5 mM CaCl2 90% of the activity retained after 25 min incubation at 60°C); Bacillus amyloliquefaciens [Gangadharan 2009]
- 60 °C (larvaeal alpha-amylase maintains 34.6% activity after 5 min, and 23% after 60 min); Alphitobius diaperinus [Cruz 2018]
- 60 °C (more than 75-85% if the activity is lost); Streptomyces gulbargensis [Syed 2009]
- 60 °C (pH 5.0, 10 mM Ca2+, 120 min, stable. Inactivation without Ca2+); Thermoactinomyces vulgaris [Shimizu 1978]
- 60 °C (pH 5.0, 30 min, complete loss of activity); Hyphopichia burtonii [Takeuchi 2006]
- 60 °C (pH 7.0, half-life: 0.88 h); Haloferax mediterranei [Perez-Pomares 2003]
- 60 °C (pH 8.5, 20 mM Tris-HCl buffer, in absence of CaCl2, 97% loss of activity, 35% loss of activity in presence of 0.1 mM CaCl2); Bacillus sp. (in: Bacteria) [Igarashi 1998]
- 60 °C (purified enzyme, 1 h, about 80% activity remaining); Trichoderma pseudokoningii [Abdulaal 2018]
- 60 °C (purified enzyme, 30 min, completely stable); Bacillus sp. (in: Bacteria) [Pancha 2010]
- 60 °C (purified enzyme, 30% glycerol, 85% activity remaining at 60°C after 2 h, 93% after 1 h. Without glycerol, the enzyme loses about 30% activity after 2 h); Anoxybacillus sp. AH1 [Acer 2016]
- 60 °C (purified enzyme, 95% activity remaining after 42 h); Bacillus amyloliquefaciens [Du 2018]
- 60 °C (purified enzyme, half-life is 720 min); Laceyella sacchari [Shukla 2015]
- 60 °C (purified enzyme, pH 5.0, over 70% activity remaining after 30 min); Aspergillus flavus [Karim 2018]
- 60 °C (purified enzyme, without Ca2+, 50% activity remaining after 10 min, inactivation after 30 min); Aspergillus oryzae [Bhanja Dey 2015]
- 60 °C (purified recombinant His-tagged enzyme, 10% activity remaining); Paenibacillus sp. SSG-1 [Xu 2018]
- 60 °C (purified recombinant enzyme, 1 h, 50% activity remaining); Saitozyma flava [Galdino 2011]
- 60 °C (purified recombinant enzyme, 3 h, 70% activity remaining); Thermobifida fusca [Yang 2010b]
- 60 °C (purified recombinant enzyme, 3 h, 75% activity remaining); Thermobifida fusca [Yang 2010a]
- 60 °C (purified recombinant enzyme, 30 min, 70% activity remaining); Thermomyces dupontii [Wang 2019]
- 60 °C (stable); [Bacillus] caldovelox [Bealin-Kelly 1990]
- 60 °C (stable up to); Bacillus subtilis, Thermus sp. [Homaei 2016]
- 60 °C (t1/2 inact of the native enzyme TAAUM is 1 min, of the modified enzyme TAAMOD 6 min); Aspergillus oryzae [Siddiqui 2010]
- 60-70 °C (30 min, no loss of activity); Bacillus sp. (in: Bacteria) [Kubrak 2010]
- 60-70 °C (recombinant enzyme, stable up to in absence of Ca2+); Bacillus licheniformis [Roy 2015]
- 60-70 °C (thermal inactivation occurs when the protein is incubated at 60-70°C for 30 min); Haliotis discus discus [Nikapitiya 2009]
- 62.3 °C (wild-type, half inactivation); Bacillus subtilis [Wang 2012]
- 63 °C (T50-value at pH 4.5, 5 mM CaCl2, alpha-amylase PA); Bacillus licheniformis [Lee 2006b]
- 63 °C (Tm value, the maximum thermal stability for AmyB and DELTAAmyB, lacking the N-domain are obtained at pH above 6.0 and above 3.0 M NaCl); Halothermothrix orenii [Tan 2008]
- 63 °C (pH 7.4, complete inactivation within 8 min, half-life: 165 min. The soluble starch increases the half-life of the purified amylase from 1.65 min to 8.98 min at 63°C); Apis mellifera [Babacan 2007]
- 64 °C (stable for 3.5 h); Lysinibacillus sphaericus [Al-Qodah 2007]
- 65 °C (15 min, 0.1 M sodium acetate-HCl buffer); Bacillus sp. (in: Bacteria) [Uchino 1982]
- 65 °C (5 min, 95% loss of activity); Bacillus subtilis [Hayashida 1988]
- 65 °C (half-life: 0.6 h); Thermomyces lanuginosus [Mishra 1996]
- 65 °C (half-life: 18 min); Bacillus sp. (in: Bacteria) [Hamilton 1999]
- 65 °C (melting temperature); Sus scrofa [Cipolla 2012]
- 65 °C (midpoint of thermal inactivation for enzyme immobilized in calcium alginate beads); Aspergillus sclerotiorum [Yagar 2008]
- 65 °C (purified enzyme, stable up to); Bacillus cereus [Homaei 2016]
- 65 °C (rapid inactivation below pH 7, stable in presence of bovine serum albumin); Thermomonospora curvata [Glymph 1977]
- 65 °C (stable in absence of substrates and Ca2+ for at least 2 h); Thermoanaerobacter thermohydrosulfuricus [Melasniemi 1987]
- 65 °C (wild-type, 60% loss of activity after 120 min, AmyADelta mutant, complete loss of activity after 120 min); Lactobacillus amylovorus [Rodriguez Sanoja 2000]
- 66 °C (melting temperature in absence of Ca2+); Thermomyces lanuginosus [Mishra 1996]
- 66.8 °C (mutant H100I, half inactivation); Bacillus subtilis [Wang 2012]
- 68 °C (recombinant ABA, 50-60% loss of activity after 1 h, complete loss of activity after 100 min, native ABA, 20% loss of activity after 1 h, approx. 50% loss of activity after 100 min); Bacillus sp. (in: Bacteria) [Tull 2001]
- 69.3 °C (mutant T147P, half inactivation); Bacillus subtilis [Wang 2012]
- 70 °C; Thermomyces lanuginosus, Alicyclobacillus acidocaldarius, Bacillus sp. (in: Bacteria), Bacillus licheniformis [Kindle 1983, Ingle 1978]
- 70 °C (1 h, 31% loss of activity); Halorubrum xinjiangense [Moshfegh 2013]
- 70 °C (1 h, 80% loss of activity); [Bacillus] caldovelox [Bealin-Kelly 1990]
- 70 °C (1 h, in presence of Ca2+, 92% remaining activity); Geobacillus thermodenitrificans [Ezeji 2006]
- 70 °C (1 h, stable); Bacillus licheniformis [Medda 1980]
- 70 °C (10 min, 70% loss of activity, complete inactivation after 40 min); Micrococcus luteus [Ilori 1997]
- 70 °C (10 min, 98% loss of activity); Kocuria varians [Adeleye 1990]
- 70 °C (10 min, in absence of substrate, stable); Oryza sativa [Chiba 1991]
- 70 °C (15 min, 73% loss of activity); Aspergillus niger [Kindle 1983]

References:
[Melasniemi 1987] Melasniemi, H. Characterization of alpha-amylase and pullulanase activities of Clostridium thermohydrosulfuricum. Evidence for a novel thermostable amylase (1987), Biochem. J., 246, 193-197.
[Takasaki 1982] Takasaki, Y. Production of maltohexaose by alpha-amylase from Bacillus circulans G-6 (1982), Agric. Biol. Chem., 46, 1539-1547.
[Bealin-Kelly 1990] Bealin-Kelly, F.J.; Kelly, C.T.; Fogarty, W.M. The alpha-amylase of the caldoactive bacterium Bacillus caldovelox (1990), Biochem. Soc. Trans., 18, 310-311.
[Ali 1989] Ali, F.S.; Abdel-Moneim, A.A. Physico-chemical properties of Aspergillus flavus var. columnaris alpha-amylase (1989), Zentralbl. Mikrobiol., 144, 615-621.
[Hayashida 1988] Hayashida, S.; Teramoto, Y.; Inoue, T. Production and characterization of raw-potato-starch-digesting alpha-amylase from Bacillus subtilis 65 (1988), Appl. Environ. Microbiol., 54, 1516-1522.
[Gogoi 1987] Gogoi, B.K.; Bezbaruah, R.L.; Pillai, K.R.; Baruah, J.N. Production, purification and characterization of an alpha-amylase produced by Saccharomycopsis fibuligera (1987), J. Appl. Bacteriol., 63, 373-379.
[von Tigerstrom 1987] von Tigerstrom, R.G.; Stelmaschuk, S. Purification and partial characterization of an amylase from Lysobacter brunescens (1987), J. Gen. Microbiol., 133, 3437-3443.
[Sen 1986] Sen, S.; Chakrabarty, S.L. Amylase from Lactobacillus cellobiosus D-39 isolated from vegetable wastes: purification and characterization (1986), J. Appl. Bacteriol., 60, 419-423.
[Shimizu 1978] Shimizu, M.; Kanno, M.; Tamura, M.; Suekane, M. Purification and some properties of a novel alpha-amylase produced by a strain of Thermoactinomyces vulgaris (1978), Agric. Biol. Chem., 42, 1681-1688.
[Takasaki 1983] Takasaki, Y. An amylase producing maltotetraose and maltopentaose from Bacillus circulans (1983), Agric. Biol. Chem., 47, 2193-2199.
[Krishnan 1983] Krishnan, T.; Chandra, A.K. Purification and characterization of alpha-amylase from Bacillus licheniformis CUMC305 (1983), Appl. Environ. Microbiol., 46, 430-437.
[Kindle 1983] Kindle, K.L. Characterization and production of thermostable alpha-amylase (1983), Appl. Biochem. Biotechnol., 8, 153-170.
[Uchino 1982] Uchino, F. A thermostable and unusually acidophilic amylase produced by a thermophilic acidophilic Bacillus sp. (1982), Agric. Biol. Chem., 46, 7-13.
[Medda 1980] Medda, S.; Chandra, A.K. New strains of Bacillus licheniformis and Bacillus coagulans producing thermostable alpha-amylase active at alkaline pH (1980), J. Appl. Bacteriol., 48, 47-58.
[Ingle 1978] Ingle, M.B.; Erikson, R.J. Bacterial alpha-amylases (1978), Adv. Appl. Microbiol., 24, 257-278.
[Glymph 1977] Glymph, J.L.; Stutzenberger, F.J. Production, purification, and characterization of alpha-amylase from Thermomonospora curvata (1977), Appl. Environ. Microbiol., 34, 391-397.
[Kato 1975] Kato, K.; Sugimoto, T.; Amemura, A.; Harada, T. A Pseudomonas intracellular amylase with high activity on maltodextrins and cyclodextrins (1975), Biochim. Biophys. Acta, 391, 96-108.
[Igarashi 1998] Igarashi, K.; Hatada, Y.; Hagihara, H.; Saeki, K.; Takaiwa, M.; Uemura, T.; Ara, K.; Ozaki, K.; Kawai, S.; Kobayashi, T.; Ito, S. Enzymatic properties of a novel liquefying alpha-amylase from an alkaliphilic Bacillus isolate and entire nucleotide and amino acid sequences (1998), Appl. Environ. Microbiol., 64, 3282-3289.
[Keller 1971] Keller, P.J.; Kauffman, D.L.; Allan, B.A.; Williams, B.L. Further studies on the structural differences between the isoenzymes of human parotid alpha-amylase (1971), Biochemistry, 10, 4867-4874.
[Minoda 1968] Minoda, Y.; Koyano, T.; Arai, M.; Yamada, K. Acid-stable alpha-amylase of black aspergilli. Part II. Some general properties (1968), Agric. Biol. Chem., 32, 104-109.
[Chiba 1991] Chiba, Y.; Nieda, Y.; Nakayima, T.; Ichishima, E. Unique enzymatic properties of alpha-amylase-III from suspension-cultured rice cells (1991), Agric. Biol. Chem., 55, 901-902.
[Hamilton 1999] Hamilton, L.M.; Kelly, C.T.; Fogarty, W.M. Purification and properties of the raw strach-degrading alpha-amylase of Bacillus sp. IMD 434 (1999), Biotechnol. Lett., 21, 111-115.
[Ikawa 1998] Ikawa, K.; Araki, H.; Tsujino, Y.; Hayashi, Y.; Igarashi, K.; Hatada, Y.; Hagihara, H.; Ozawa, T.; Ozaki, K.; Kobayashi, T.; Ito, S. Hyperexpression of the gene for a Bacillus alpha-amylase in Bacillus subtilis cells: enzymatic properties and crystallization of the recombinant enzyme (1998), Biosci. Biotechnol. Biochem., 62, 1720-1725.
[Jensen 1992] Jensen, B.; Olsen, J. Physicochemical properties of a purified alpha-amylase from the thermophilic fungus Thermomyces lanuginosus (1992), Enzyme Microb. Technol., 14, 112-116.
[Abdel-Naby 1998] Abdel-Naby, M.A.; Hashem, A.M.; Esawy, M.A.; Abdel-Fattah, A.F. Immobilization of Bacillus subtilis alpha-amylase and characterization of its enzymatic properties (1998), Microbiol. Res., 153, 319-325.
[Ilori 1997] Ilori, M.O.; Amund, O.O.; Omidiji, O. Purification and properties of an alpha-amylase produced by a cassava-fermenting strain of Micrococcus luteus (1997), Folia Microbiol. (Praha), 42, 445-449.
[Adeleye 1990] Adeleye, A.I. Purification and properties of alpha-amylase from Micrococcus varians (1990), J. Basic Microbiol., 30, 717-722.
[Mishra 1996] Mishra, R.S.; Maheshwari, R. Amylases of the thermophilic fungus Thermomyces lanuginosus: their purification, properties, action on starch and response to heat (1996), J. Biosci., 21, 653-672.
[Sugita 1997] Sugita, H.; Kuruma, A.; Deguchi, Y. Purification and Some Properties of an ?-Amylase from an Anaerobic Bacterium Isolated from Coastal Sediment. (1997), Biosci. Biotechnol. Biochem., 61, 1757-1759.
[Rodriguez Sanoja 2000] Rodriguez Sanoja, R.; Morlon-Guyot, J.; Jore, J.; Pintado, J.; Juge, N.; Guyot, J.P. Comparative characterization of complete and truncated forms of Lactobacillus amylovorus alpha-amylase and role of the C-terminal direct repeats in raw-starch binding (2000), Appl. Environ. Microbiol., 66, 3350-3356.
[Aquino 2003a] Aquino, A.C.; Jorge, J.A.; Terenzi, H.F.; Polizeli, M.L. Studies on a thermostable alpha-amylase from the thermophilic fungus Scytalidium thermophilum (2003), Appl. Microbiol. Biotechnol., 61, 323-328.
[Aguilar 2000] Aguilar, G.; Morlon-Guyot, J.; Trejo-Aguilar, B.; Guyot, J.P. Purification and characterization of an extracellular alpha-amylase produced by Lactobacillus manihotivorans LMG 18010, an amylolytic lactic acid bacterium (2000), Enzyme Microb. Technol., 27, 406-413.
[Wanderley 2004] Wanderley, K.J.; Torres, F.A.; Moraes, L.M.; Ulhoa, C.J. Biochemical characterization of alpha-amylase from the yeast Cryptococcus flavus (2004), FEMS Microbiol. Lett., 231, 165-169.
[D'Amico 2003] D'Amico, S.; Gerday, C.; Feller, G. Temperature adaptation of proteins: engineering mesophilic-like activity and stability in a cold-adapted alpha-amylase (2003), J. Mol. Biol., 332, 981-988.
[Ranwala 2000] Ranwala, A.P.; Miller, W.B. Purification and characterization of an endoamylase from tulip (Tulipa gesneriana) bulbs (2000), Physiol. Plant., 109, 388-395.
[Burhan 2003] Burhan, A.; Nisa, U.; Gokhan, C.; Omer, C.; Ashabil, A.; Osman, G. Enzymatic properties of a novel thermostable, thermophilic, alkaline and chelator-resistant amylase from an alkaliphilic Bacillus sp. isolate ANT-6 (2003), Proc. Biochem., 38, 1397-1403.
[Tull 2001] Tull, D.; Gottschalk, T.E.; Svendsen, I.; Kramhoft, B.; Phillipson, B.A.; Bisgard-Frantzen, H.; Olsen, O.; Svensson, B. Extensive N-glycosylation reduces the thermal stability of a recombinant alkalophilic Bacillus alpha-amylase produced in Pichia pastoris (2001), Protein Expr. Purif., 21, 13-23.
[Mohamed 2004] Mohamed, M.A. Purification and characterization of alpha-amylase from the infective juveniles of the nematode Heterorhabditis bacteriophora (2004), Comp. Biochem. Physiol. B, 139, 1-9.
[Mitsuiki 2005] Mitsuiki, S.; Mukae, K.; Sakai, M.; Goto, M.; Hayashida, S.; Furukawa, K. Comparative characterization of raw starch hydrolyzing a-amylases from various Bacillus strains (2005), Enzyme Microb. Technol., 37, 410-416.
[Patel 2005] Patel, A.K.; Nampoothiri, K.M.; Ramachandran, S.; Szakacs, G.; Pandey, A. Partial purification and characterization of alpha-amylase produced by Aspergillus oryzae using spent-brewing grains (2005), Indian J. Biotechnol., 4, 336-341.
[Ezeji 2006] Ezeji, T.C.; Bahl, H. Purification, characterization, and synergistic action of phytate-resistant alpha-amylase and alpha-glucosidase from Geobacillus thermodenitrificans HRO10 (2006), J. Biotechnol., 125, 27-38.
[Al-Qodah 2007] Al-Qodah, Z.; Daghstani, H.; Geopel, P.; Lafi, W. Determination of kinetic parameters of alpha-amylase producing thermophile Bacillus sphaericus (2007), Afr. J. Biotechnol., 6, 699-706.
[Nagarajan 2006] Nagarajan, D.R.; Rajagopalan, G.; Krishnan, C. Purification and characterization of a maltooligosaccharide-forming alpha-amylase from a new Bacillus subtilis KCC103 (2006), Appl. Microbiol. Biotechnol., 73, 591-597.
[Takeuchi 2006] Takeuchi, A.; Shimizu-Ibuka, A.; Nishiyama, Y.; Mura, K.; Okada, S.; Tokue, C.; Arai, S. Purification and characterization of an alpha-amylase of Pichia burtonii isolated from the traditional starter "murcha" in Nepal (2006), Biosci. Biotechnol. Biochem., 70, 3019-3024.
[Champreda 2007] Champreda, V.; Kanokratana, P.; Sriprang, R.; Tanapongpipat, S.; Eurwilaichitr, L. Purification, biochemical characterization, and gene cloning of a new extracellular thermotolerant and glucose tolerant maltooligosaccharide-forming alpha-amylase from an endophytic ascomycete Fusicoccum sp. BCC4124 (2007), Biosci. Biotechnol. Biochem., 71, 2010-2020.
[Wang 2006] Wang, N.; Zhang, Y.; Wang, Q.; Liu, J.; Wang, H.; Xue, Y.; Ma, Y. Gene cloning and characterization of a novel alpha-amylase from alkaliphilic Alkalimonas amylolytica (2006), Biotechnol. J., 1, 1258-1265.
[Alikhajeh 2007] Alikhajeh, J.; Khajeh, K.; Naderi-Manesh, M.; Ranjbar, B.; Sajedi, R.H.; Naderi-Manesh, H. Kinetic analysis, structural studies and prediction of pKa values of Bacillus KR-8104 alpha-amylase: The determinants of pH-activity profile (2007), Enzyme Microb. Technol., 41, 337-345.
[Lee 2006b] Lee, S.; Oneda, H.; Minoda, M.; Tanaka, A.; Inouye, K. Comparison of starch hydrolysis activity and thermal stability of two Bacillus licheniformis alpha-amylases and insights into engineering alpha-amylase variants active under acidic conditions (2006), J. Biochem., 139, 997-1005.
[Babacan 2007] Babacan, S.; Rand, A.G. Characterization of honey amylase (2007), J. Food Sci., 72, C050-C055.
[Cho 2007] Cho, M.H.; Park, S.E.; Lee, M.H.; Ha, S.J.; Kim, H.Y.; Kim, M.J.; Lee, S.J.; Madsen, S.M.; Park, C.S. Extracellular secretion of a maltogenic amylase from Lactobacillus gasseri ATCC33323 in Lactococcus lactis MG1363 and its application on the production of branched maltooligosaccharides (2007), J. Microbiol. Biotechnol., 17, 1521-1526.
[Zhang 2008] Zhang, J.W.; Zeng, R.Y. Purification and characterization of a cold-adapted alpha-amylase produced by Nocardiopsis sp. 7326 isolated from Prydz Bay, Antarctic (2008), Mar. Biotechnol., 10, 75-82.
[Yagar 2008] Yagar, H.; Ertan, F.; Balkan, B. Comparison of some properties of free and immobilized alpha-amylase by Aspergillus sclerotiorum in calcium alginate gel beads (2008), Prep. Biochem. Biotechnol., 38, 13-23.
[Konsoula 2008] Konsoula, Z.; Liakopoulou-Kyriakides, M.; Perysinakis, A.; Chira, P.; Afendra, A.; Drainas, C.; Kyriakidis, D.A. Heterologous expression of a hyperthermophilic alpha-amylase in xanthan gum producing Xanthomonas campestris cells (2008), Appl. Biochem. Biotechnol., 149, 99-108.
[Gangadharan 2009] Gangadharan, D.; Nampoothiri, K.M.; Sivaramakrishnan, S.; Pandey, A. Biochemical characterization of raw-starch-digesting alpha amylase purified from Bacillus amyloliquefaciens (2009), Appl. Biochem. Biotechnol., 158, 653-662.
[Nikapitiya 2009] Nikapitiya, C.; Oh, C.; Whang, I.; Kim, C.G.; Lee, Y.H.; Kim, S.J.; Lee, J. Molecular characterization, gene expression analysis and biochemical properties of alpha-amylase from the disk abalone, Haliotis discus discus (2009), Comp. Biochem. Physiol. B, 152, 271-281.
[Syed 2009] Syed, D.G.; Agasar, D.; Pandey, A. Production and partial purification of alpha-amylase from a novel isolate Streptomyces gulbargensis (2009), J. Ind. Microbiol. Biotechnol., 36, 189-194.
[Ben Abdelmalek-Khedher 2008] Ben Abdelmalek-Khedher, I.; Urdaci, M.C.; Limam, F.; Schmitter, J.M.; Marzouki, M.N.; Bressollier, P. Purification, characterization, and partial primary sequence of a major-maltotriose-producing alpha-amylase, ScAmy43, from Sclerotinia sclerotiorum (2008), J. Microbiol. Biotechnol., 18, 1555-1563.
[Tan 2008] Tan, T.C.; Mijts, B.N.; Swaminathan, K.; Patel, B.K.; Divne, C. Crystal structure of the polyextremophilic alpha-amylase AmyB from Halothermothrix orenii: details of a productive enzyme-substrate complex and an N-domain with a role in binding raw starch (2008), J. Mol. Biol., 378, 852-870.
[Hmidet 2010] Hmidet, N.; Maalej, H.; Haddar, A.; Nasri, M. A Novel alpha-amylase from Bacillus mojavensis A21: Purification and biochemical characterization (2010), Appl. Biochem. Biotechnol., 162, 1018-1030.
[Liu 2010b] Liu, Y.; Shen, W.; Shi, G.Y.; Wang, Z.X. Role of the calcium-binding residues Asp231, Asp233, and Asp438 in alpha-amylase of Bacillus amyloliquefaciens as revealed by mutational analysis (2010), Curr. Microbiol., 60, 162-166.
[Yadav 2009] Yadav, J.K.; Prakash, V. Thermal stability of alpha-amylase in aqueous cosolvent systems (2009), J. Biosci., 34, 377-387.
[Kubrak 2010] Kubrak, O.I.; Storey, J.M.; Storey, K.B.; Lushchak, V.I. Production and properties of alpha-amylase from Bacillus sp. BKL20 (2010), Can. J. Microbiol., 56, 279-288.
[Galdino 2011] Galdino, A.S.; Silva, R.N.; Lottermann, M.T.; Alvares, A.C.; de Moraes, L.M.; Torres, F.A.; de Freitas, S.M.; Ulhoa, C.J. Biochemical and structural characterization of Amy1: an alpha-amylase from Cryptococcus flavus expressed in Saccharomyces cerevisiae (2011), Enzyme Res., 2011, 157294.
[Pancha 2010] Pancha, I.; Jain, D.; Shrivastav, A.; Mishra, S.K.; Shethia, B.; Mishra, S.; V P, M.; Jha, B. A thermoactive alpha-amylase from a Bacillus sp. isolated from CSMCRI salt farm (2010), Int. J. Biol. Macromol., 47, 288-291.
[Yang 2010a] Yang, C.; Huang, Y.; Chen, C.; Wen, C. Expression of Thermobifida fusca thermostable raw starch digesting alpha-amylase in Pichia pastoris and its application in raw sago starch hydrolysis (2010), J. Ind. Microbiol. Biotechnol., 37, 401-406.
[Yang 2010b] Yang, C.H.; Huang, Y.C.; Chen, C.Y.; Wen, C.Y. Heterologous expression of Thermobifida fusca thermostable alpha-amylase in Yarrowia lipolytica and its application in boiling stable resistant sago starch preparation (2010), J. Ind. Microbiol. Biotechnol., 37, 953-960.
[Siddiqui 2010] Siddiqui, K.S.; Poljak, A.; De Francisci, D.; Guerriero, G.; Pilak, O.; Burg, D.; Raftery, M.J.; Parkin, D.M.; Trewhella, J.; Cavicchioli, R. A chemically modified alpha-amylase with a molten-globule state has entropically driven enhanced thermal stability (2010), Protein Eng. Des. Sel., 23, 769-780.
[Onodera 2013] Onodera, M.; Yatsunami, R.; Tsukimura, W.; Fukui, T.; Nakasone, K.; Takashina, T.; Nakamura, S. Gene analysis, expression, and characterization of an intracellular alpha-amylase from the extremely halophilic archaeon Haloarcula japonica (2013), Biosci. Biotechnol. Biochem., 77, 281-288.
[Moshfegh 2013] Moshfegh, M.; Shahverdi, A.R.; Zarrini, G.; Faramarzi, M.A. Biochemical characterization of an extracellular polyextremophilic alpha-amylase from the halophilic archaeon Halorubrum xinjiangense (2013), Extremophiles, 17, 677-687.
[Perez-Pomares 2003] Perez-Pomares, F.; Bautista, V.; Ferrer, J.; Pire, C.; Marhuenda-Egea, F.C.; Bonete, M.J. alpha-Amylase activity from the halophilic archaeon Haloferax mediterranei (2003), Extremophiles, 7, 299-306.
[Vester 2015] Vester, J.; Glaring, M.; Stougaard, P. An exceptionally cold-adapted alpha-amylase from a metagenomic library of a cold and alkaline environment (2015), Appl. Microbiol. Biotechnol., 99, 717-727.
[Yang 2013] Yang, G.; Yang, G.; Aprile, L.; Turturo, V.; Pucciarelli, S.; Pucciarelli, S.; Miceli, C. Characterization and comparative analysis of psychrophilic and mesophilic alpha-amylases from Euplotes species: a contribution to the understanding of enzyme thermal adaptation (2013), Biochem. Biophys. Res. Commun., 438, 715-720.
[Mizutani 2012] Mizutani, K.; Toyoda, M.; Otake, Y.; Yoshioka, S.; Takahashi, N.; Mikami, B. Structural and functional characterization of recombinant medaka fish alpha-amylase expressed in yeast Pichia pastoris (2012), Biochim. Biophys. Acta, 1824, 954-962.
[Cipolla 2012] Cipolla, A.; Delbrassine, F.; Da Lage, J.L.; Feller, G. Temperature adaptations in psychrophilic, mesophilic and thermophilic chloride-dependent alpha-amylases (2012), Biochimie, 94, 1943-1950.
[Wang 2012] Wang, C.; Huang, R.; He, B.; Du, Q. Improving the thermostability of alpha-amylase by combinatorial coevolving-site saturation mutagenesis (2012), BMC Bioinformatics, 13, 263.
[Aquino 2003b] Aquino, A.C.; Jorge, J.A.; Terenzi, H.F.; Polizeli, M.L. Studies on a thermostable alpha-amylase from the thermophilic fungus Scytalidium thermophilum (2003), Appl. Microbiol. Biotechnol., 61, 323-328 .
[De Oliveira 2016] De Oliveira, A.; Silvestre, M.; Garcia, N.; Alves-Prado, H.; Rodrigues, A.; Paz, M.; Fonseca, G.; Leite, R. Production and catalytic properties of amylases from Lichtheimia ramosa and Thermoascus aurantiacus by solid-state fermentation (2016), ScientificWorldJournal, 2016, 7323875 .
[Karim 2018] Karim, K.M.R.; Husaini, A.; Sing, N.N.; Sinang, F.M.; Roslan, H.A.; Hussain, H. Purification of an alpha amylase from Aspergillus flavus NSH9 and molecular characterization of its nucleotide gene sequence (2018), 3 Biotech, 8, 204 .
[Bhanja Dey 2015] Bhanja Dey, T.; Banerjee, R. Purification, biochemical characterization and application of alpha-amylase produced by Aspergillus oryzae IFO-30103 (2015), Biocatal. Agricult. Biotechnol., 4, 83-90 .
[Bhide 2015] Bhide, A.J.; Channale, S.M.; Patil, S.S.; Gupta, V.S.; Ramasamy, S.; Giri, A.P. Biochemical, structural and functional diversity between two digestive alpha-amylases from Helicoverpa armigera (2015), Biochim. Biophys. Acta, 1850, 1719-1728 .
[Awasthi 2018] Awasthi, M.K.; Wong, J.W.C.; Kumar, S.; Awasthi, S.K.; Wang, Q.; Wang, M.; Ren, X.; Zhao, J.; Chen, H.; Zhang, Z. Biodegradation of food waste using microbial cultures producing thermostable alpha-amylase and cellulase under different pH and temperature (2018), Biores. Technol., 248, 160-170 .
[Abdulaal 2018] Abdulaal, W.H. Purification and characterization of alpha-amylase from Trichoderma pseudokoningii (2018), BMC Biochem., 19, 4 .
[Acer 2016] Acer, O.e.; Bekler, F.M.; Pirinccioglu, H.; Gueven, R.G.; Gueven, K. Purification and characterization of thermostable and detergent-stable alpha-amylase from Anoxybacillus sp. AH1 (2016), Food Technol. Biotechnol., 54, 70-77 .
[Du 2018] Du, R.; Song, Q.; Zhang, Q.; Zhao, F.; Kim, R.C.; Zhou, Z.; Han, Y. Purification and characterization of novel thermostable and Ca-independent alpha-amylase produced by Bacillus amyloliquefaciens BH072 (2018), Int. J. Biol. Macromol., 115, 1151-1156 .
[Wang 2019] Wang, Y.C.; Zhao, N.; Ma, J.W.; Liu, J.; Yan, Q.J.; Jiang, Z.Q. High-level expression of a novel alpha-amylase from Thermomyces dupontii in Pichia pastoris and its application in maltose syrup production (2019), Int. J. Biol. Macromol., 127, 683-692 .
[Homaei 2016] Homaei, A.; Ghanbarzadeh, M.; Monsef, F. Biochemical features and kinetic properties of alpha-amylases from marine organisms (2016), Int. J. Biol. Macromol., 83, 306-314 .
[Shukla 2016] Shukla, R.J.; Singh, S.P. Structural and catalytic properties of immobilized alpha-amylase from Laceyella sacchari TSI-2 (2016), Int. J. Biol. Macromol., 85, 208-216 .
[Santorelli 2016] Santorelli, M.; Maurelli, L.; Pocsfalvi, G.; Fiume, I.; Squillaci, G.; La Cara, F.; Del Monaco, G.; Morana, A. Isolation and characterisation of a novel alpha-amylase from the extreme haloarchaeon Haloterrigena turkmenica (2016), Int. J. Biol. Macromol., 92, 174-184 .
[Roy 2015] Roy, J.K.; Manhar, A.K.; Nath, D.; Mandal, M.; Mukherjee, A.K. Cloning and extracellular expression of a raw starch digesting alpha-amylase (Blamy-I) and its application in bioethanol production from a non-conventional source of starch (2015), J. Basic Microbiol., 55, 1287-1298 .
[Cruz 2018] Cruz, W.O.; Sinhori, G.G.C.; de Lima, C.A.R.; Pontes, E.G. Biochemical properties of alpha-amylase from midgut of Alphitobius diaperinus (Panzer) (Coleoptera Tenebrionidae) larvae (2018), Neotrop. Entomol., 47, 698-708 .
[Shukla 2015] Shukla, R.; Singh, S. Characteristics and thermodynamics of alpha-amylase from thermophilic actinobacterium, Laceyella sacchari TSI-2 (2015), Process Biochem., 50, 2128-2136 .
[Xu 2018] Xu, Q.; Cao, Y.; Li, X.; Liu, L.; Qin, S.; Wang, Y.; Cao, Y.; Xu, H.; Qiao, D. Purification and characterization of a novel intracellular alpha-amylase with a wide variety of substrates hydrolysis and transglycosylation activity from Paenibacillus sp. SSG-1 (2018), Protein Expr. Purif., 144, 62-70 .
[Sanchez 2019] Sanchez, A.C.; Ravanal, M.C.; Andrews, B.A.; Asenjo, J.A. Heterologous expression and biochemical characterization of a novel cold-active alpha-amylase from the Antarctic bacteria Pseudoalteromonas sp. 2-3 (2019), Protein Expr. Purif., 155, 78-85 .
[Liao 2019] Liao, S.M.; Liang, G.; Zhu, J.; Lu, B.; Peng, L.X.; Wang, Q.Y.; Wei, Y.T.; Zhou, G.P.; Huang, R.B. Influence of calcium ions on the thermal characteristics of alpha-amylase from thermophilic Anoxybacillus sp. GXS-BL (2019), Protein Pept. Lett., 26, 148-157 .